(2S)-3-[(2S)-3,5-dioxo-4-[(2E,4R,6R,8E,10E,12E)-4,6,12-trimethyltetradeca-2,8,10,12-tetraenoyl]pyrrolidin-2-yl]-2-hydroxy-2-methylpropanoate (cpd39376) in ModelSEED biochemistry

formula C25H33NO6, charge -2; SMILES C/C=C(C)/C=C/C=C/C[C@@H](C)C[C@@H](C)/C=C/C(=O)[C-]1C(=O)N[C@@H](CC(C)(O)C(=O)[O-])C1=O; InChIKey XWIZBMORQRLANJ-MJZDXNEPSA-M

Synonyms: (5S)-5-[(2S)-2-carboxylato-2-hydroxy-2-methylethyl]-2,4-dioxo-3-[(2E,4R,6R,8E,10E,12E)-4,6,12-trimethyltetradeca-2,8,10,12-tetraenoyl]pyrrolidin-3-ide; Dieckmann product 2

MetaCyc CPD-24551; ChEBI 167907

Formed in:
- ATP + 8 NADPH + 3 S-Adenosyl-L-methionine + 11 H+ + 8 Malonyl-CoA + 4-Hydroxy-4-methylglutamate => 6 H2O + 8 NADP + 8 CoA + 8 CO2 + PPi + AMP + 3 S-Adenosyl-homocysteine + (2S)-3-[(2S)-3,5-dioxo-4-[(2E,4R,6R,8E,10E,12E)-4,6,12-trimethyltetradeca-2,8,10,12-tetraenoyl]pyrrolidin-2-yl]-2-hydroxy-2-methylpropanoate (rxn56275)
- ATP + 8 NADPH + 3 S-Adenosyl-L-methionine + 11 H+ + 8 Malonyl-CoA + (2S,4S)-4-amino-2-hydroxy-2-methylpentanedioic acid => 6 H2O + 8 NADP + 8 CoA + 8 CO2 + PPi + AMP + 3 S-Adenosyl-homocysteine + (2S)-3-[(2S)-3,5-dioxo-4-[(2E,4R,6R,8E,10E,12E)-4,6,12-trimethyltetradeca-2,8,10,12-tetraenoyl]pyrrolidin-2-yl]-2-hydroxy-2-methylpropanoate (rxn57715)
Consumed in:
- (2S)-3-[(2S)-3,5-dioxo-4-[(2E,4R,6R,8E,10E,12E)-4,6,12-trimethyltetradeca-2,8,10,12-tetraenoyl]pyrrolidin-2-yl]-2-hydroxy-2-methylpropanoate <=> sch 210972 (rxn56276)
- (2S)-3-[(2S)-3,5-dioxo-4-[(2E,4R,6R,8E,10E,12E)-4,6,12-trimethyltetradeca-2,8,10,12-tetraenoyl]pyrrolidin-2-yl]-2-hydroxy-2-methylpropanoate => sch210971 (rxn58828)
- (2S)-3-[(2S)-3,5-dioxo-4-[(2E,4R,6R,8E,10E,12E)-4,6,12-trimethyltetradeca-2,8,10,12-tetraenoyl]pyrrolidin-2-yl]-2-hydroxy-2-methylpropanoate => sch210972 (rxn59864)